BioModels MODEL3632127506: Jablonsky2008_kinetic_model_of_dimeric_PSII (part 12 of 15)

Publication: PMID 18845578

This is a kinetic model of the dimeric photosystem II (PSII).
The model has partially based on the earlier model used for simulation of the flash-induced period-four damped oscillation of oxygen evolution and chlorophyll fluorescence (Jablonsky J and Lazar D (2008) Biophys J, 94: 2725-2736 pubmedID: 18178650 ). For short description of reactions and initial concentrations, see the notes in the model file. For explanation of the value of the rate constants, see: Lazar D (2003) J. theor. Biol. 220:469-503 pubmedID: 12623282 ; Jablonsky J and Lazar D, 2008 Biophys J, 94: 2725-2736 pubmedID: 18178650 and Jablonsky, Susila and Lazar, 2008, DOI: 10.1093/bioinformatics/btn530 pubmedID: 18845578 ).
In this model the hypothetic cooperation in the water splitting is considered as the cross-backward-oxidation of the P680 (in the PSII which is already in the S2-state) by [YZoxS1] (in the PSII in which the S1-S2 transition is not finished). The cooperation (between compartment1 = 1st PSII and compartment2 = 2nd PSII) is the best explanation of the second turnover of PSII induced by short flashes which is available now. We concluded that the double turnover of the PSII induced by short flashes is caused either by the cooperation in the water splitting or our knowledge of the main pathway of the electron transport through the PSII is incomplete and besides D1-Y161, other cofactor which enables oxidation of the special chlorophyll pair (P680), e.g., L-Y34, must be considered.
The oxygen signal in the model is defined as a maximum of the sum of concentrations of the model forms in the iS3Yp-state (handled in MATLAB). This version of model cannot be used for simulation of the chlorophyll fluorescence because for simplicity the reactions behind the loss of excited state are not considered.
The meaning of the particular letters in the model is as follows: P – P680 (special chlorophyll pair), H – pheophytin, A – QA (the first quinone electron acceptor), B – QB (the second quinone electron acceptor), PQ – oxidized plastoquinone molecules in the PQ pool, PQH – reduced and protonated PQ molecules in the PQ pool, Y/Yp – reduced/oxidized state of tyrosine 161-D1, YD/YDox – reduced/oxidized state of tyrosine 160-D2, Sn (n = 0, 1, 2, 3) – the S-states of oxygen evolving complex (OEC), iSn (n = 0, 1, 2, 3) – the intermediate S-states of OEC.
All reactions describing electron transport through PSII entered into the model are assumed to be first order reactions with respect to one reactant and are defined as mass action reactions. Cooperation between photosystem II within dimer in the water splitting is described by the second order kinetics. This approach shows that the second order kinetics used for description of oxidation of the tyrosine D1-Y161 in the multi-units PSII model can be in this case justified.
two compartments => two photosystems II connected by cooperation in the water splitting
initial conditions:
S1=100%,
YDox=89%
PHABm = 0.25
PHAB = 0.75
list of reactions (compartments 1 and 2):
R1-R144 ... excitation
R145- R180... charge separation_open
R181- R216... charge separation_closed
R217-R324 ... charge stabilisation
R325-R360 ... recombination PpHm (P680+pheophytin-)
R361-R396... recombination PpAm (P680+QA-)
R397-R399 ... recombination S2Am (S2-state of OEC and QA-)
R400-R471 ... electron transfer from QA to QB
R472-R543 ... electron transfer from QA to QB-
R544-R687 ... exchange of double reduced QB by free plastoquinone molecule from the PQ pool
R688 ... Ox/red PQ and PQH
R689-R700 ... reduction of Pp by Yz in S0
R701-R712 ... reduction of Pp by Yz in S1
R713-R724 ... reduction of Pp by Yz in S2
R725-R736 ... reduction of Pp by Yz in S3
R737-R784 ... formation of the intermediated S-states iS0,1,2, 3
R785-R832 ... electron donation from OEC to YZox during the S0->S1, S1->S2, S2->S3, S3->S0 transitions (Kok cycle)
R833-R850 ... YD oxidation by S3/S2 state of OEC; YDox reduction by S0 state of OEC
R1701-R1750 ... cooperation between 1st and 2nd PSII

1287. R437_1_2: S0YpPpHmAmB_1_2 [compartment_1_2] <=> S0YpPpHmABm_1_2 [compartment_1_2]
   rate = k1_1287 * S0YpPpHmAmB_1_2 - k2_1287 * S0YpPpHmABm_1_2
   with k1_1287 = 10500, k2_1287 = 787
1288. R438_1_2: iS0YpPpHmAmB_1_2 [compartment_1_2] <=> iS0YpPpHmABm_1_2 [compartment_1_2]
   rate = k1_1288 * iS0YpPpHmAmB_1_2 - k2_1288 * iS0YpPpHmABm_1_2
   with k1_1288 = 10500, k2_1288 = 787
1289. R439_1_2: S1YPpHmAmB_1_2 [compartment_1_2] <=> S1YPpHmABm_1_2 [compartment_1_2]
   rate = k1_1289 * S1YPpHmAmB_1_2 - k2_1289 * S1YPpHmABm_1_2
   with k1_1289 = 10500, k2_1289 = 787
1290. R440_1_2: S1YpPpHmAmB_1_2 [compartment_1_2] <=> S1YpPpHmABm_1_2 [compartment_1_2]
   rate = k1_1290 * S1YpPpHmAmB_1_2 - k2_1290 * S1YpPpHmABm_1_2
   with k1_1290 = 10500, k2_1290 = 787
1291. R441_1_2: iS1YpPpHmAmB_1_2 [compartment_1_2] <=> iS1YpPpHmABm_1_2 [compartment_1_2]
   rate = k1_1291 * iS1YpPpHmAmB_1_2 - k2_1291 * iS1YpPpHmABm_1_2
   with k1_1291 = 10500, k2_1291 = 787
1292. R442_1_2: S2YPpHmAmB_1_2 [compartment_1_2] <=> S2YPpHmABm_1_2 [compartment_1_2]
   rate = k1_1292 * S2YPpHmAmB_1_2 - k2_1292 * S2YPpHmABm_1_2
   with k1_1292 = 10500, k2_1292 = 787
1293. R443_1_2: S2YpPpHmAmB_1_2 [compartment_1_2] <=> S2YpPpHmABm_1_2 [compartment_1_2]
   rate = k1_1293 * S2YpPpHmAmB_1_2 - k2_1293 * S2YpPpHmABm_1_2
   with k1_1293 = 10500, k2_1293 = 787
1294. R444_1_2: iS2YpPpHmAmB_1_2 [compartment_1_2] <=> iS2YpPpHmABm_1_2 [compartment_1_2]
   rate = k1_1294 * iS2YpPpHmAmB_1_2 - k2_1294 * iS2YpPpHmABm_1_2
   with k1_1294 = 10500, k2_1294 = 787
1295. R445_1_2: S3YPpHmAmB_1_2 [compartment_1_2] <=> S3YPpHmABm_1_2 [compartment_1_2]
   rate = k1_1295 * S3YPpHmAmB_1_2 - k2_1295 * S3YPpHmABm_1_2
   with k1_1295 = 10500, k2_1295 = 787
1296. R446_1_2: S3YpPpHmAmB_1_2 [compartment_1_2] <=> S3YpPpHmABm_1_2 [compartment_1_2]
   rate = k1_1296 * S3YpPpHmAmB_1_2 - k2_1296 * S3YpPpHmABm_1_2
   with k1_1296 = 10500, k2_1296 = 787
1297. R447_1_2: iS3YpPpHmAmB_1_2 [compartment_1_2] <=> iS3YpPpHmABm_1_2 [compartment_1_2]
   rate = k1_1297 * iS3YpPpHmAmB_1_2 - k2_1297 * iS3YpPpHmABm_1_2
   with k1_1297 = 10500, k2_1297 = 787
1298. R448_1_2: S0YPHmAmB_1_2 [compartment_1_2] <=> S0YPHmABm_1_2 [compartment_1_2]
   rate = k1_1298 * S0YPHmAmB_1_2 - k2_1298 * S0YPHmABm_1_2
   with k1_1298 = 10500, k2_1298 = 787
1299. R449_1_2: S0YpPHmAmB_1_2 [compartment_1_2] <=> S0YpPHmABm_1_2 [compartment_1_2]
   rate = k1_1299 * S0YpPHmAmB_1_2 - k2_1299 * S0YpPHmABm_1_2
   with k1_1299 = 10500, k2_1299 = 787
1300. R450_1_2: iS0YpPHmAmB_1_2 [compartment_1_2] <=> iS0YpPHmABm_1_2 [compartment_1_2]
   rate = k1_1300 * iS0YpPHmAmB_1_2 - k2_1300 * iS0YpPHmABm_1_2
   with k1_1300 = 10500, k2_1300 = 787
1301. R451_1_2: S1YPHmAmB_1_2 [compartment_1_2] <=> S1YPHmABm_1_2 [compartment_1_2]
   rate = k1_1301 * S1YPHmAmB_1_2 - k2_1301 * S1YPHmABm_1_2
   with k1_1301 = 10500, k2_1301 = 787
1302. R452_1_2: S1YpPHmAmB_1_2 [compartment_1_2] <=> S1YpPHmABm_1_2 [compartment_1_2]
   rate = k1_1302 * S1YpPHmAmB_1_2 - k2_1302 * S1YpPHmABm_1_2
   with k1_1302 = 10500, k2_1302 = 787
1303. R453_1_2: iS1YpPHmAmB_1_2 [compartment_1_2] <=> iS1YpPHmABm_1_2 [compartment_1_2]
   rate = k1_1303 * iS1YpPHmAmB_1_2 - k2_1303 * iS1YpPHmABm_1_2
   with k1_1303 = 10500, k2_1303 = 787
1304. R454_1_2: S2YPHmAmB_1_2 [compartment_1_2] <=> S2YPHmABm_1_2 [compartment_1_2]
   rate = k1_1304 * S2YPHmAmB_1_2 - k2_1304 * S2YPHmABm_1_2
   with k1_1304 = 10500, k2_1304 = 787
1305. R455_1_2: S2YpPHmAmB_1_2 [compartment_1_2] <=> S2YpPHmABm_1_2 [compartment_1_2]
   rate = k1_1305 * S2YpPHmAmB_1_2 - k2_1305 * S2YpPHmABm_1_2
   with k1_1305 = 10500, k2_1305 = 787
1306. R456_1_2: iS2YpPHmAmB_1_2 [compartment_1_2] <=> iS2YpPHmABm_1_2 [compartment_1_2]
   rate = k1_1306 * iS2YpPHmAmB_1_2 - k2_1306 * iS2YpPHmABm_1_2
   with k1_1306 = 10500, k2_1306 = 787
1307. R457_1_2: S3YPHmAmB_1_2 [compartment_1_2] <=> S3YPHmABm_1_2 [compartment_1_2]
   rate = k1_1307 * S3YPHmAmB_1_2 - k2_1307 * S3YPHmABm_1_2
   with k1_1307 = 10500, k2_1307 = 787
1308. R458_1_2: S3YpPHmAmB_1_2 [compartment_1_2] <=> S3YpPHmABm_1_2 [compartment_1_2]
   rate = k1_1308 * S3YpPHmAmB_1_2 - k2_1308 * S3YpPHmABm_1_2
   with k1_1308 = 10500, k2_1308 = 787
1309. R459_1_2: iS3YpPHmAmB_1_2 [compartment_1_2] <=> iS3YpPHmABm_1_2 [compartment_1_2]
   rate = k1_1309 * iS3YpPHmAmB_1_2 - k2_1309 * iS3YpPHmABm_1_2
   with k1_1309 = 10500, k2_1309 = 787
1310. R460_1_2: S0YPeHmAmB_1_2 [compartment_1_2] <=> S0YPeHmABm_1_2 [compartment_1_2]
   rate = k1_1310 * S0YPeHmAmB_1_2 - k2_1310 * S0YPeHmABm_1_2
   with k1_1310 = 10500, k2_1310 = 787
1311. R461_1_2: S0YpPeHmAmB_1_2 [compartment_1_2] <=> S0YpPeHmABm_1_2 [compartment_1_2]
   rate = k1_1311 * S0YpPeHmAmB_1_2 - k2_1311 * S0YpPeHmABm_1_2
   with k1_1311 = 10500, k2_1311 = 787
1312. R462_1_2: iS0YpPeHmAmB_1_2 [compartment_1_2] <=> iS0YpPeHmABm_1_2 [compartment_1_2]
   rate = k1_1312 * iS0YpPeHmAmB_1_2 - k2_1312 * iS0YpPeHmABm_1_2
   with k1_1312 = 10500, k2_1312 = 787
1313. R463_1_2: S1YPeHmAmB_1_2 [compartment_1_2] <=> S1YPeHmABm_1_2 [compartment_1_2]
   rate = k1_1313 * S1YPeHmAmB_1_2 - k2_1313 * S1YPeHmABm_1_2
   with k1_1313 = 10500, k2_1313 = 787
1314. R464_1_2: S1YpPeHmAmB_1_2 [compartment_1_2] <=> S1YpPeHmABm_1_2 [compartment_1_2]
   rate = k1_1314 * S1YpPeHmAmB_1_2 - k2_1314 * S1YpPeHmABm_1_2
   with k1_1314 = 10500, k2_1314 = 787
1315. R465_1_2: iS1YpPeHmAmB_1_2 [compartment_1_2] <=> iS1YpPeHmABm_1_2 [compartment_1_2]
   rate = k1_1315 * iS1YpPeHmAmB_1_2 - k2_1315 * iS1YpPeHmABm_1_2
   with k1_1315 = 10500, k2_1315 = 787
1316. R466_1_2: S2YPeHmAmB_1_2 [compartment_1_2] <=> S2YPeHmABm_1_2 [compartment_1_2]
   rate = k1_1316 * S2YPeHmAmB_1_2 - k2_1316 * S2YPeHmABm_1_2
   with k1_1316 = 10500, k2_1316 = 787
1317. R467_1_2: S2YpPeHmAmB_1_2 [compartment_1_2] <=> S2YpPeHmABm_1_2 [compartment_1_2]
   rate = k1_1317 * S2YpPeHmAmB_1_2 - k2_1317 * S2YpPeHmABm_1_2
   with k1_1317 = 10500, k2_1317 = 787
1318. R468_1_2: iS2YpPeHmAmB_1_2 [compartment_1_2] <=> iS2YpPeHmABm_1_2 [compartment_1_2]
   rate = k1_1318 * iS2YpPeHmAmB_1_2 - k2_1318 * iS2YpPeHmABm_1_2
   with k1_1318 = 10500, k2_1318 = 787
1319. R469_1_2: S3YPeHmAmB_1_2 [compartment_1_2] <=> S3YPeHmABm_1_2 [compartment_1_2]
   rate = k1_1319 * S3YPeHmAmB_1_2 - k2_1319 * S3YPeHmABm_1_2
   with k1_1319 = 10500, k2_1319 = 787
1320. R470_1_2: S3YpPeHmAmB_1_2 [compartment_1_2] <=> S3YpPeHmABm_1_2 [compartment_1_2]
   rate = k1_1320 * S3YpPeHmAmB_1_2 - k2_1320 * S3YpPeHmABm_1_2
   with k1_1320 = 10500, k2_1320 = 787
1321. R471_1_2: iS3YpPeHmAmB_1_2 [compartment_1_2] <=> iS3YpPeHmABm_1_2 [compartment_1_2]
   rate = k1_1321 * iS3YpPeHmAmB_1_2 - k2_1321 * iS3YpPeHmABm_1_2
   with k1_1321 = 10500, k2_1321 = 787
1322. R472_1_2: S0YPpHAmBm_1_2 [compartment_1_2] <=> S0YPpHABmm_1_2 [compartment_1_2]
   rate = k1_1322 * S0YPpHAmBm_1_2 - k2_1322 * S0YPpHABmm_1_2
   with k1_1322 = 5250, k2_1322 = 157
1323. R473_1_2: S0YpPpHAmBm_1_2 [compartment_1_2] <=> S0YpPpHABmm_1_2 [compartment_1_2]
   rate = k1_1323 * S0YpPpHAmBm_1_2 - k2_1323 * S0YpPpHABmm_1_2
   with k1_1323 = 5250, k2_1323 = 157
1324. R474_1_2: iS0YpPpHAmBm_1_2 [compartment_1_2] <=> iS0YpPpHABmm_1_2 [compartment_1_2]
   rate = k1_1324 * iS0YpPpHAmBm_1_2 - k2_1324 * iS0YpPpHABmm_1_2
   with k1_1324 = 5250, k2_1324 = 157
1325. R475_1_2: S1YPpHAmBm_1_2 [compartment_1_2] <=> S1YPpHABmm_1_2 [compartment_1_2]
   rate = k1_1325 * S1YPpHAmBm_1_2 - k2_1325 * S1YPpHABmm_1_2
   with k1_1325 = 5250, k2_1325 = 157
1326. R476_1_2: S1YpPpHAmBm_1_2 [compartment_1_2] <=> S1YpPpHABmm_1_2 [compartment_1_2]
   rate = k1_1326 * S1YpPpHAmBm_1_2 - k2_1326 * S1YpPpHABmm_1_2
   with k1_1326 = 5250, k2_1326 = 157
1327. R477_1_2: iS1YpPpHAmBm_1_2 [compartment_1_2] <=> iS1YpPpHABmm_1_2 [compartment_1_2]
   rate = k1_1327 * iS1YpPpHAmBm_1_2 - k2_1327 * iS1YpPpHABmm_1_2
   with k1_1327 = 5250, k2_1327 = 157
1328. R478_1_2: S2YPpHAmBm_1_2 [compartment_1_2] <=> S2YPpHABmm_1_2 [compartment_1_2]
   rate = k1_1328 * S2YPpHAmBm_1_2 - k2_1328 * S2YPpHABmm_1_2
   with k1_1328 = 5250, k2_1328 = 157
1329. R479_1_2: S2YpPpHAmBm_1_2 [compartment_1_2] <=> S2YpPpHABmm_1_2 [compartment_1_2]
   rate = k1_1329 * S2YpPpHAmBm_1_2 - k2_1329 * S2YpPpHABmm_1_2
   with k1_1329 = 5250, k2_1329 = 157
1330. R480_1_2: iS2YpPpHAmBm_1_2 [compartment_1_2] <=> iS2YpPpHABmm_1_2 [compartment_1_2]
   rate = k1_1330 * iS2YpPpHAmBm_1_2 - k2_1330 * iS2YpPpHABmm_1_2
   with k1_1330 = 5250, k2_1330 = 157
1331. R481_1_2: S3YPpHAmBm_1_2 [compartment_1_2] <=> S3YPpHABmm_1_2 [compartment_1_2]
   rate = k1_1331 * S3YPpHAmBm_1_2 - k2_1331 * S3YPpHABmm_1_2
   with k1_1331 = 5250, k2_1331 = 157
1332. R482_1_2: S3YpPpHAmBm_1_2 [compartment_1_2] <=> S3YpPpHABmm_1_2 [compartment_1_2]
   rate = k1_1332 * S3YpPpHAmBm_1_2 - k2_1332 * S3YpPpHABmm_1_2
   with k1_1332 = 5250, k2_1332 = 157
1333. R483_1_2: iS3YpPpHAmBm_1_2 [compartment_1_2] <=> iS3YpPpHABmm_1_2 [compartment_1_2]
   rate = k1_1333 * iS3YpPpHAmBm_1_2 - k2_1333 * iS3YpPpHABmm_1_2
   with k1_1333 = 5250, k2_1333 = 157
1334. R484_1_2: S0YPHAmBm_1_2 [compartment_1_2] <=> S0YPHABmm_1_2 [compartment_1_2]
   rate = k1_1334 * S0YPHAmBm_1_2 - k2_1334 * S0YPHABmm_1_2
   with k1_1334 = 5250, k2_1334 = 157
1335. R485_1_2: S0YpPHAmBm_1_2 [compartment_1_2] <=> S0YpPHABmm_1_2 [compartment_1_2]
   rate = k1_1335 * S0YpPHAmBm_1_2 - k2_1335 * S0YpPHABmm_1_2
   with k1_1335 = 5250, k2_1335 = 157
1336. R486_1_2: iS0YpPHAmBm_1_2 [compartment_1_2] <=> iS0YpPHABmm_1_2 [compartment_1_2]
   rate = k1_1336 * iS0YpPHAmBm_1_2 - k2_1336 * iS0YpPHABmm_1_2
   with k1_1336 = 5250, k2_1336 = 157
1337. R487_1_2: S1YPHAmBm_1_2 [compartment_1_2] <=> S1YPHABmm_1_2 [compartment_1_2]
   rate = k1_1337 * S1YPHAmBm_1_2 - k2_1337 * S1YPHABmm_1_2
   with k1_1337 = 5250, k2_1337 = 157
1338. R488_1_2: S1YpPHAmBm_1_2 [compartment_1_2] <=> S1YpPHABmm_1_2 [compartment_1_2]
   rate = k1_1338 * S1YpPHAmBm_1_2 - k2_1338 * S1YpPHABmm_1_2
   with k1_1338 = 5250, k2_1338 = 157
1339. R489_1_2: iS1YpPHAmBm_1_2 [compartment_1_2] <=> iS1YpPHABmm_1_2 [compartment_1_2]
   rate = k1_1339 * iS1YpPHAmBm_1_2 - k2_1339 * iS1YpPHABmm_1_2
   with k1_1339 = 5250, k2_1339 = 157
1340. R490_1_2: S2YPHAmBm_1_2 [compartment_1_2] <=> S2YPHABmm_1_2 [compartment_1_2]
   rate = k1_1340 * S2YPHAmBm_1_2 - k2_1340 * S2YPHABmm_1_2
   with k1_1340 = 5250, k2_1340 = 157
1341. R491_1_2: S2YpPHAmBm_1_2 [compartment_1_2] <=> S2YpPHABmm_1_2 [compartment_1_2]
   rate = k1_1341 * S2YpPHAmBm_1_2 - k2_1341 * S2YpPHABmm_1_2
   with k1_1341 = 5250, k2_1341 = 157
1342. R492_1_2: iS2YpPHAmBm_1_2 [compartment_1_2] <=> iS2YpPHABmm_1_2 [compartment_1_2]
   rate = k1_1342 * iS2YpPHAmBm_1_2 - k2_1342 * iS2YpPHABmm_1_2
   with k1_1342 = 5250, k2_1342 = 157
1343. R493_1_2: S3YPHAmBm_1_2 [compartment_1_2] <=> S3YPHABmm_1_2 [compartment_1_2]
   rate = k1_1343 * S3YPHAmBm_1_2 - k2_1343 * S3YPHABmm_1_2
   with k1_1343 = 5250, k2_1343 = 157
1344. R494_1_2: S3YpPHAmBm_1_2 [compartment_1_2] <=> S3YpPHABmm_1_2 [compartment_1_2]
   rate = k1_1344 * S3YpPHAmBm_1_2 - k2_1344 * S3YpPHABmm_1_2
   with k1_1344 = 5250, k2_1344 = 157
1345. R495_1_2: iS3YpPHAmBm_1_2 [compartment_1_2] <=> iS3YpPHABmm_1_2 [compartment_1_2]
   rate = k1_1345 * iS3YpPHAmBm_1_2 - k2_1345 * iS3YpPHABmm_1_2
   with k1_1345 = 5250, k2_1345 = 157
1346. R496_1_2: S0YPeHAmBm_1_2 [compartment_1_2] <=> S0YPeHABmm_1_2 [compartment_1_2]
   rate = k1_1346 * S0YPeHAmBm_1_2 - k2_1346 * S0YPeHABmm_1_2
   with k1_1346 = 5250, k2_1346 = 157
1347. R497_1_2: S0YpPeHAmBm_1_2 [compartment_1_2] <=> S0YpPeHABmm_1_2 [compartment_1_2]
   rate = k1_1347 * S0YpPeHAmBm_1_2 - k2_1347 * S0YpPeHABmm_1_2
   with k1_1347 = 5250, k2_1347 = 157
1348. R498_1_2: iS0YpPeHAmBm_1_2 [compartment_1_2] <=> iS0YpPeHABmm_1_2 [compartment_1_2]
   rate = k1_1348 * iS0YpPeHAmBm_1_2 - k2_1348 * iS0YpPeHABmm_1_2
   with k1_1348 = 5250, k2_1348 = 157
1349. R499_1_2: S1YPeHAmBm_1_2 [compartment_1_2] <=> S1YPeHABmm_1_2 [compartment_1_2]
   rate = k1_1349 * S1YPeHAmBm_1_2 - k2_1349 * S1YPeHABmm_1_2
   with k1_1349 = 5250, k2_1349 = 157
1350. R500_1_2: S1YpPeHAmBm_1_2 [compartment_1_2] <=> S1YpPeHABmm_1_2 [compartment_1_2]
   rate = k1_1350 * S1YpPeHAmBm_1_2 - k2_1350 * S1YpPeHABmm_1_2
   with k1_1350 = 5250, k2_1350 = 157
1351. R501_1_2: iS1YpPeHAmBm_1_2 [compartment_1_2] <=> iS1YpPeHABmm_1_2 [compartment_1_2]
   rate = k1_1351 * iS1YpPeHAmBm_1_2 - k2_1351 * iS1YpPeHABmm_1_2
   with k1_1351 = 5250, k2_1351 = 157
1352. R502_1_2: S2YPeHAmBm_1_2 [compartment_1_2] <=> S2YPeHABmm_1_2 [compartment_1_2]
   rate = k1_1352 * S2YPeHAmBm_1_2 - k2_1352 * S2YPeHABmm_1_2
   with k1_1352 = 5250, k2_1352 = 157
1353. R503_1_2: S2YpPeHAmBm_1_2 [compartment_1_2] <=> S2YpPeHABmm_1_2 [compartment_1_2]
   rate = k1_1353 * S2YpPeHAmBm_1_2 - k2_1353 * S2YpPeHABmm_1_2
   with k1_1353 = 5250, k2_1353 = 157
1354. R504_1_2: iS2YpPeHAmBm_1_2 [compartment_1_2] <=> iS2YpPeHABmm_1_2 [compartment_1_2]
   rate = k1_1354 * iS2YpPeHAmBm_1_2 - k2_1354 * iS2YpPeHABmm_1_2
   with k1_1354 = 5250, k2_1354 = 157
1355. R505_1_2: S3YPeHAmBm_1_2 [compartment_1_2] <=> S3YPeHABmm_1_2 [compartment_1_2]
   rate = k1_1355 * S3YPeHAmBm_1_2 - k2_1355 * S3YPeHABmm_1_2
   with k1_1355 = 5250, k2_1355 = 157
1356. R506_1_2: S3YpPeHAmBm_1_2 [compartment_1_2] <=> S3YpPeHABmm_1_2 [compartment_1_2]
   rate = k1_1356 * S3YpPeHAmBm_1_2 - k2_1356 * S3YpPeHABmm_1_2
   with k1_1356 = 5250, k2_1356 = 157
1357. R507_1_2: iS3YpPeHAmBm_1_2 [compartment_1_2] <=> iS3YpPeHABmm_1_2 [compartment_1_2]
   rate = k1_1357 * iS3YpPeHAmBm_1_2 - k2_1357 * iS3YpPeHABmm_1_2
   with k1_1357 = 5250, k2_1357 = 157
1358. R508_1_2: S0YPpHAmBm_1_2 [compartment_1_2] <=> S0YPpHmABmm_1_2 [compartment_1_2]
   rate = k1_1358 * S0YPpHAmBm_1_2 - k2_1358 * S0YPpHmABmm_1_2
   with k1_1358 = 5250, k2_1358 = 157
1359. R509_1_2: S0YpPpHAmBm_1_2 [compartment_1_2] <=> S0YpPpHmABmm_1_2 [compartment_1_2]
   rate = k1_1359 * S0YpPpHAmBm_1_2 - k2_1359 * S0YpPpHmABmm_1_2
   with k1_1359 = 5250, k2_1359 = 157
1360. R510_1_2: iS0YpPpHAmBm_1_2 [compartment_1_2] <=> iS0YpPpHmABmm_1_2 [compartment_1_2]
   rate = k1_1360 * iS0YpPpHAmBm_1_2 - k2_1360 * iS0YpPpHmABmm_1_2
   with k1_1360 = 5250, k2_1360 = 157
1361. R511_1_2: S1YPpHAmBm_1_2 [compartment_1_2] <=> S1YPpHmABmm_1_2 [compartment_1_2]
   rate = k1_1361 * S1YPpHAmBm_1_2 - k2_1361 * S1YPpHmABmm_1_2
   with k1_1361 = 5250, k2_1361 = 157
1362. R512_1_2: S1YpPpHAmBm_1_2 [compartment_1_2] <=> S1YpPpHmABmm_1_2 [compartment_1_2]
   rate = k1_1362 * S1YpPpHAmBm_1_2 - k2_1362 * S1YpPpHmABmm_1_2
   with k1_1362 = 5250, k2_1362 = 157
1363. R513_1_2: iS1YpPpHAmBm_1_2 [compartment_1_2] <=> iS1YpPpHmABmm_1_2 [compartment_1_2]
   rate = k1_1363 * iS1YpPpHAmBm_1_2 - k2_1363 * iS1YpPpHmABmm_1_2
   with k1_1363 = 5250, k2_1363 = 157
1364. R514_1_2: S2YPpHAmBm_1_2 [compartment_1_2] <=> S2YPpHmABmm_1_2 [compartment_1_2]
   rate = k1_1364 * S2YPpHAmBm_1_2 - k2_1364 * S2YPpHmABmm_1_2
   with k1_1364 = 5250, k2_1364 = 157
1365. R515_1_2: S2YpPpHAmBm_1_2 [compartment_1_2] <=> S2YpPpHmABmm_1_2 [compartment_1_2]
   rate = k1_1365 * S2YpPpHAmBm_1_2 - k2_1365 * S2YpPpHmABmm_1_2
   with k1_1365 = 5250, k2_1365 = 157
1366. R516_1_2: iS2YpPpHAmBm_1_2 [compartment_1_2] <=> iS2YpPpHmABmm_1_2 [compartment_1_2]
   rate = k1_1366 * iS2YpPpHAmBm_1_2 - k2_1366 * iS2YpPpHmABmm_1_2
   with k1_1366 = 5250, k2_1366 = 157
1367. R517_1_2: S3YPpHAmBm_1_2 [compartment_1_2] <=> S3YPpHmABmm_1_2 [compartment_1_2]
   rate = k1_1367 * S3YPpHAmBm_1_2 - k2_1367 * S3YPpHmABmm_1_2
   with k1_1367 = 5250, k2_1367 = 157
1368. R518_1_2: S3YpPpHAmBm_1_2 [compartment_1_2] <=> S3YpPpHmABmm_1_2 [compartment_1_2]
   rate = k1_1368 * S3YpPpHAmBm_1_2 - k2_1368 * S3YpPpHmABmm_1_2
   with k1_1368 = 5250, k2_1368 = 157
1369. R519_1_2: iS3YpPpHAmBm_1_2 [compartment_1_2] <=> iS3YpPpHmABmm_1_2 [compartment_1_2]
   rate = k1_1369 * iS3YpPpHAmBm_1_2 - k2_1369 * iS3YpPpHmABmm_1_2
   with k1_1369 = 5250, k2_1369 = 157
1370. R520_1_2: S0YPHmAmBm_1_2 [compartment_1_2] <=> S0YPHmABmm_1_2 [compartment_1_2]
   rate = k1_1370 * S0YPHmAmBm_1_2 - k2_1370 * S0YPHmABmm_1_2
   with k1_1370 = 5250, k2_1370 = 157
1371. R521_1_2: S0YpPHmAmBm_1_2 [compartment_1_2] <=> S0YpPHmABmm_1_2 [compartment_1_2]
   rate = k1_1371 * S0YpPHmAmBm_1_2 - k2_1371 * S0YpPHmABmm_1_2
   with k1_1371 = 5250, k2_1371 = 157
1372. R522_1_2: iS0YpPHmAmBm_1_2 [compartment_1_2] <=> iS0YpPHmABmm_1_2 [compartment_1_2]
   rate = k1_1372 * iS0YpPHmAmBm_1_2 - k2_1372 * iS0YpPHmABmm_1_2
   with k1_1372 = 5250, k2_1372 = 157
1373. R523_1_2: S1YPHmAmBm_1_2 [compartment_1_2] <=> S1YPHmABmm_1_2 [compartment_1_2]
   rate = k1_1373 * S1YPHmAmBm_1_2 - k2_1373 * S1YPHmABmm_1_2
   with k1_1373 = 5250, k2_1373 = 157
1374. R524_1_2: S1YpPHmAmBm_1_2 [compartment_1_2] <=> S1YpPHmABmm_1_2 [compartment_1_2]
   rate = k1_1374 * S1YpPHmAmBm_1_2 - k2_1374 * S1YpPHmABmm_1_2
   with k1_1374 = 5250, k2_1374 = 157
1375. R525_1_2: iS1YpPHmAmBm_1_2 [compartment_1_2] <=> iS1YpPHmABmm_1_2 [compartment_1_2]
   rate = k1_1375 * iS1YpPHmAmBm_1_2 - k2_1375 * iS1YpPHmABmm_1_2
   with k1_1375 = 5250, k2_1375 = 157
1376. R526_1_2: S2YPHmAmBm_1_2 [compartment_1_2] <=> S2YPHmABmm_1_2 [compartment_1_2]
   rate = k1_1376 * S2YPHmAmBm_1_2 - k2_1376 * S2YPHmABmm_1_2
   with k1_1376 = 5250, k2_1376 = 157
1377. R527_1_2: S2YpPHmAmBm_1_2 [compartment_1_2] <=> S2YpPHmABmm_1_2 [compartment_1_2]
   rate = k1_1377 * S2YpPHmAmBm_1_2 - k2_1377 * S2YpPHmABmm_1_2
   with k1_1377 = 5250, k2_1377 = 157
1378. R528_1_2: iS2YpPHmAmBm_1_2 [compartment_1_2] <=> iS2YpPHmABmm_1_2 [compartment_1_2]
   rate = k1_1378 * iS2YpPHmAmBm_1_2 - k2_1378 * iS2YpPHmABmm_1_2
   with k1_1378 = 5250, k2_1378 = 157
1379. R529_1_2: S3YPHmAmBm_1_2 [compartment_1_2] <=> S3YPHmABmm_1_2 [compartment_1_2]
   rate = k1_1379 * S3YPHmAmBm_1_2 - k2_1379 * S3YPHmABmm_1_2
   with k1_1379 = 5250, k2_1379 = 157
1380. R530_1_2: S3YpPHmAmBm_1_2 [compartment_1_2] <=> S3YpPHmABmm_1_2 [compartment_1_2]
   rate = k1_1380 * S3YpPHmAmBm_1_2 - k2_1380 * S3YpPHmABmm_1_2
   with k1_1380 = 5250, k2_1380 = 157
1381. R531_1_2: iS3YpPHmAmBm_1_2 [compartment_1_2] <=> iS3YpPHmABmm_1_2 [compartment_1_2]
   rate = k1_1381 * iS3YpPHmAmBm_1_2 - k2_1381 * iS3YpPHmABmm_1_2
   with k1_1381 = 5250, k2_1381 = 157
1382. R532_1_2: S0YPeHmAmBm_1_2 [compartment_1_2] <=> S0YPeHmABmm_1_2 [compartment_1_2]
   rate = k1_1382 * S0YPeHmAmBm_1_2 - k2_1382 * S0YPeHmABmm_1_2
   with k1_1382 = 5250, k2_1382 = 157
1383. R533_1_2: S0YpPeHmAmBm_1_2 [compartment_1_2] <=> S0YpPeHmABmm_1_2 [compartment_1_2]
   rate = k1_1383 * S0YpPeHmAmBm_1_2 - k2_1383 * S0YpPeHmABmm_1_2
   with k1_1383 = 5250, k2_1383 = 157
1384. R534_1_2: iS0YpPeHmAmBm_1_2 [compartment_1_2] <=> iS0YpPeHmABmm_1_2 [compartment_1_2]
   rate = k1_1384 * iS0YpPeHmAmBm_1_2 - k2_1384 * iS0YpPeHmABmm_1_2
   with k1_1384 = 5250, k2_1384 = 157
1385. R535_1_2: S1YPeHmAmBm_1_2 [compartment_1_2] <=> S1YPeHmABmm_1_2 [compartment_1_2]
   rate = k1_1385 * S1YPeHmAmBm_1_2 - k2_1385 * S1YPeHmABmm_1_2
   with k1_1385 = 5250, k2_1385 = 157
1386. R536_1_2: S1YpPeHmAmBm_1_2 [compartment_1_2] <=> S1YpPeHmABmm_1_2 [compartment_1_2]
   rate = k1_1386 * S1YpPeHmAmBm_1_2 - k2_1386 * S1YpPeHmABmm_1_2
   with k1_1386 = 5250, k2_1386 = 157
1387. R537_1_2: iS1YpPeHmAmBm_1_2 [compartment_1_2] <=> iS1YpPeHmABmm_1_2 [compartment_1_2]
   rate = k1_1387 * iS1YpPeHmAmBm_1_2 - k2_1387 * iS1YpPeHmABmm_1_2
   with k1_1387 = 5250, k2_1387 = 157
1388. R538_1_2: S2YPeHmAmBm_1_2 [compartment_1_2] <=> S2YPeHmABmm_1_2 [compartment_1_2]
   rate = k1_1388 * S2YPeHmAmBm_1_2 - k2_1388 * S2YPeHmABmm_1_2
   with k1_1388 = 5250, k2_1388 = 157
1389. R539_1_2: S2YpPeHmAmBm_1_2 [compartment_1_2] <=> S2YpPeHmABmm_1_2 [compartment_1_2]
   rate = k1_1389 * S2YpPeHmAmBm_1_2 - k2_1389 * S2YpPeHmABmm_1_2
   with k1_1389 = 5250, k2_1389 = 157
1390. R540_1_2: iS2YpPeHmAmBm_1_2 [compartment_1_2] <=> iS2YpPeHmABmm_1_2 [compartment_1_2]
   rate = k1_1390 * iS2YpPeHmAmBm_1_2 - k2_1390 * iS2YpPeHmABmm_1_2
   with k1_1390 = 5250, k2_1390 = 157
1391. R541_1_2: S3YPeHmAmBm_1_2 [compartment_1_2] <=> S3YPeHmABmm_1_2 [compartment_1_2]
   rate = k1_1391 * S3YPeHmAmBm_1_2 - k2_1391 * S3YPeHmABmm_1_2
   with k1_1391 = 5250, k2_1391 = 157
1392. R542_1_2: S3YpPeHmAmBm_1_2 [compartment_1_2] <=> S3YpPeHmABmm_1_2 [compartment_1_2]
   rate = k1_1392 * S3YpPeHmAmBm_1_2 - k2_1392 * S3YpPeHmABmm_1_2
   with k1_1392 = 5250, k2_1392 = 157
1393. R543_1_2: iS3YpPeHmAmBm_1_2 [compartment_1_2] <=> iS3YpPeHmABmm_1_2 [compartment_1_2]
   rate = k1_1393 * iS3YpPeHmAmBm_1_2 - k2_1393 * iS3YpPeHmABmm_1_2
   with k1_1393 = 5250, k2_1393 = 157
1394. R544_1_2: S0YPpHABmm_1_2 [compartment_1_2] + PQ_1_2 [compartment_1_2] <=> S0YPpHAB_1_2 [compartment_1_2] + PQH_1_2 [compartment_1_2]
   rate = k1_1394 * S0YPpHABmm_1_2 * PQ_1_2 - k2_1394 * S0YPpHAB_1_2 * PQH_1_2
   with k1_1394 = 250, k2_1394 = 2.5
1395. R545_1_2: S0YpPpHABmm_1_2 [compartment_1_2] + PQ_1_2 [compartment_1_2] <=> PQH_1_2 [compartment_1_2] + S0YpPpHAB_1_2 [compartment_1_2]
   rate = k1_1395 * S0YpPpHABmm_1_2 * PQ_1_2 - k2_1395 * S0YpPpHAB_1_2 * PQH_1_2
   with k1_1395 = 250, k2_1395 = 2.5
1396. R546_1_2: iS0YpPpHABmm_1_2 [compartment_1_2] + PQ_1_2 [compartment_1_2] <=> PQH_1_2 [compartment_1_2] + iS0YpPpHAB_1_2 [compartment_1_2]
   rate = k1_1396 * iS0YpPpHABmm_1_2 * PQ_1_2 - k2_1396 * iS0YpPpHAB_1_2 * PQH_1_2
   with k1_1396 = 250, k2_1396 = 2.5
1397. R547_1_2: S1YPpHABmm_1_2 [compartment_1_2] + PQ_1_2 [compartment_1_2] <=> PQH_1_2 [compartment_1_2] + S1YPpHAB_1_2 [compartment_1_2]
   rate = k1_1397 * S1YPpHABmm_1_2 * PQ_1_2 - k2_1397 * S1YPpHAB_1_2 * PQH_1_2
   with k1_1397 = 250, k2_1397 = 2.5
1398. R548_1_2: S1YpPpHABmm_1_2 [compartment_1_2] + PQ_1_2 [compartment_1_2] <=> PQH_1_2 [compartment_1_2] + S1YpPpHAB_1_2 [compartment_1_2]
   rate = k1_1398 * S1YpPpHABmm_1_2 * PQ_1_2 - k2_1398 * S1YpPpHAB_1_2 * PQH_1_2
   with k1_1398 = 250, k2_1398 = 2.5
1399. R549_1_2: iS1YpPpHABmm_1_2 [compartment_1_2] + PQ_1_2 [compartment_1_2] <=> PQH_1_2 [compartment_1_2] + iS1YpPpHAB_1_2 [compartment_1_2]
   rate = k1_1399 * iS1YpPpHABmm_1_2 * PQ_1_2 - k2_1399 * iS1YpPpHAB_1_2 * PQH_1_2
   with k1_1399 = 250, k2_1399 = 2.5
1400. R550_1_2: S2YPpHABmm_1_2 [compartment_1_2] + PQ_1_2 [compartment_1_2] <=> PQH_1_2 [compartment_1_2] + S2YPpHAB_1_2 [compartment_1_2]
   rate = k1_1400 * S2YPpHABmm_1_2 * PQ_1_2 - k2_1400 * S2YPpHAB_1_2 * PQH_1_2
   with k1_1400 = 250, k2_1400 = 2.5
1401. R551_1_2: S2YpPpHABmm_1_2 [compartment_1_2] + PQ_1_2 [compartment_1_2] <=> PQH_1_2 [compartment_1_2] + S2YpPpHAB_1_2 [compartment_1_2]
   rate = k1_1401 * S2YpPpHABmm_1_2 * PQ_1_2 - k2_1401 * S2YpPpHAB_1_2 * PQH_1_2
   with k1_1401 = 250, k2_1401 = 2.5
1402. R552_1_2: iS2YpPpHABmm_1_2 [compartment_1_2] + PQ_1_2 [compartment_1_2] <=> PQH_1_2 [compartment_1_2] + iS2YpPpHAB_1_2 [compartment_1_2]
   rate = k1_1402 * iS2YpPpHABmm_1_2 * PQ_1_2 - k2_1402 * iS2YpPpHAB_1_2 * PQH_1_2
   with k1_1402 = 250, k2_1402 = 2.5
1403. R553_1_2: S3YPpHABmm_1_2 [compartment_1_2] + PQ_1_2 [compartment_1_2] <=> PQH_1_2 [compartment_1_2] + S3YPpHAB_1_2 [compartment_1_2]
   rate = k1_1403 * S3YPpHABmm_1_2 * PQ_1_2 - k2_1403 * S3YPpHAB_1_2 * PQH_1_2
   with k1_1403 = 250, k2_1403 = 2.5
1404. R554_1_2: S3YpPpHABmm_1_2 [compartment_1_2] + PQ_1_2 [compartment_1_2] <=> PQH_1_2 [compartment_1_2] + S3YpPpHAB_1_2 [compartment_1_2]
   rate = k1_1404 * S3YpPpHABmm_1_2 * PQ_1_2 - k2_1404 * S3YpPpHAB_1_2 * PQH_1_2
   with k1_1404 = 250, k2_1404 = 2.5
1405. R555_1_2: iS3YpPpHABmm_1_2 [compartment_1_2] + PQ_1_2 [compartment_1_2] <=> PQH_1_2 [compartment_1_2] + iS3YpPpHAB_1_2 [compartment_1_2]
   rate = k1_1405 * iS3YpPpHABmm_1_2 * PQ_1_2 - k2_1405 * iS3YpPpHAB_1_2 * PQH_1_2
   with k1_1405 = 250, k2_1405 = 2.5
1406. R556_1_2: S0YPHABmm_1_2 [compartment_1_2] + PQ_1_2 [compartment_1_2] <=> S0YPHAB_1_2 [compartment_1_2] + PQH_1_2 [compartment_1_2]
   rate = k1_1406 * S0YPHABmm_1_2 * PQ_1_2 - k2_1406 * S0YPHAB_1_2 * PQH_1_2
   with k1_1406 = 250, k2_1406 = 2.5
1407. R557_1_2: S0YpPHABmm_1_2 [compartment_1_2] + PQ_1_2 [compartment_1_2] <=> S0YpPHAB_1_2 [compartment_1_2] + PQH_1_2 [compartment_1_2]
   rate = k1_1407 * S0YpPHABmm_1_2 * PQ_1_2 - k2_1407 * S0YpPHAB_1_2 * PQH_1_2
   with k1_1407 = 250, k2_1407 = 2.5
1408. R558_1_2: iS0YpPHABmm_1_2 [compartment_1_2] + PQ_1_2 [compartment_1_2] <=> iS0YpPHAB_1_2 [compartment_1_2] + PQH_1_2 [compartment_1_2]
   rate = k1_1408 * iS0YpPHABmm_1_2 * PQ_1_2 - k2_1408 * iS0YpPHAB_1_2 * PQH_1_2
   with k1_1408 = 250, k2_1408 = 2.5
1409. R559_1_2: S1YPHABmm_1_2 [compartment_1_2] + PQ_1_2 [compartment_1_2] <=> S1YPHAB_1_2 [compartment_1_2] + PQH_1_2 [compartment_1_2]
   rate = k1_1409 * S1YPHABmm_1_2 * PQ_1_2 - k2_1409 * S1YPHAB_1_2 * PQH_1_2
   with k1_1409 = 250, k2_1409 = 2.5
1410. R560_1_2: S1YpPHABmm_1_2 [compartment_1_2] + PQ_1_2 [compartment_1_2] <=> S1YpPHAB_1_2 [compartment_1_2] + PQH_1_2 [compartment_1_2]
   rate = k1_1410 * S1YpPHABmm_1_2 * PQ_1_2 - k2_1410 * S1YpPHAB_1_2 * PQH_1_2
   with k1_1410 = 250, k2_1410 = 2.5
1411. R561_1_2: iS1YpPHABmm_1_2 [compartment_1_2] + PQ_1_2 [compartment_1_2] <=> iS1YpPHAB_1_2 [compartment_1_2] + PQH_1_2 [compartment_1_2]
   rate = k1_1411 * iS1YpPHABmm_1_2 * PQ_1_2 - k2_1411 * iS1YpPHAB_1_2 * PQH_1_2
   with k1_1411 = 250, k2_1411 = 2.5
1412. R562_1_2: S2YPHABmm_1_2 [compartment_1_2] + PQ_1_2 [compartment_1_2] <=> S2YPHAB_1_2 [compartment_1_2] + PQH_1_2 [compartment_1_2]
   rate = k1_1412 * S2YPHABmm_1_2 * PQ_1_2 - k2_1412 * S2YPHAB_1_2 * PQH_1_2
   with k1_1412 = 250, k2_1412 = 2.5
1413. R563_1_2: S2YpPHABmm_1_2 [compartment_1_2] + PQ_1_2 [compartment_1_2] <=> S2YpPHAB_1_2 [compartment_1_2] + PQH_1_2 [compartment_1_2]
   rate = k1_1413 * S2YpPHABmm_1_2 * PQ_1_2 - k2_1413 * S2YpPHAB_1_2 * PQH_1_2
   with k1_1413 = 250, k2_1413 = 2.5
1414. R564_1_2: iS2YpPHABmm_1_2 [compartment_1_2] + PQ_1_2 [compartment_1_2] <=> iS2YpPHAB_1_2 [compartment_1_2] + PQH_1_2 [compartment_1_2]
   rate = k1_1414 * iS2YpPHABmm_1_2 * PQ_1_2 - k2_1414 * iS2YpPHAB_1_2 * PQH_1_2
   with k1_1414 = 250, k2_1414 = 2.5
1415. R565_1_2: S3YPHABmm_1_2 [compartment_1_2] + PQ_1_2 [compartment_1_2] <=> S3YPHAB_1_2 [compartment_1_2] + PQH_1_2 [compartment_1_2]
   rate = k1_1415 * S3YPHABmm_1_2 * PQ_1_2 - k2_1415 * S3YPHAB_1_2 * PQH_1_2
   with k1_1415 = 250, k2_1415 = 2.5
1416. R566_1_2: S3YpPHABmm_1_2 [compartment_1_2] + PQ_1_2 [compartment_1_2] <=> S3YpPHAB_1_2 [compartment_1_2] + PQH_1_2 [compartment_1_2]
   rate = k1_1416 * S3YpPHABmm_1_2 * PQ_1_2 - k2_1416 * S3YpPHAB_1_2 * PQH_1_2
   with k1_1416 = 250, k2_1416 = 2.5